LPD1 (SGD:S000001876)
GO-CAM causal activity model. Organism: Saccharomyces cerevisiae S288C.

Annotated activities:
- LPD1 has dihydrolipoyl dehydrogenase (NADH) activity [PMID 2821168]
- LPD1 has glycine dehydrogenase (decarboxylating) activity [PMID 7498764]
- LPD1 acts in 2-oxoglutarate metabolic process [PMID 3528755]
- LPD1 acts in hydrogen peroxide metabolic process [PMID 17110466]
- LPD1 acts in L-serine biosynthetic process [PMID 7498764]
- LPD1 acts in L-leucine catabolic process [PMID 1479341]
- LPD1 acts in glycine catabolic process [PMID 7498764]
- LPD1 acts in L-isoleucine catabolic process [PMID 1479341]
- LPD1 acts in L-valine catabolic process [PMID 1479341]
- LPD1 has oxoglutarate dehydrogenase (succinyl-transferring) activity [PMID 3528755]
Other statements:
- LPD1 (located in mitochondrial nucleoid) [PMID 10869431]
- LPD1 (located in mitochondrion) [PMID 24769239]
- LPD1 (part of glycine cleavage complex) [PMID 7498764]
- LPD1 (part of oxoglutarate dehydrogenase complex) [PMID 2072900]
- LPD1 (part of pyruvate dehydrogenase complex) [PMID 12756305]